Montelukast sodium (JP19/USP)
KEGG drug D00529
Also called: Singulair (TN)

Properties
* Formula: C35H35ClNO3S. Na
* Exact mass: 607.1924
* Mol weight: 608.16

Efficacy
* Antiallergic, Antiasthmatic, Leukotriene receptor antagonist

Diseases
* Asthma
* Allergic rhinitis

Targets
* CYSLTR1

Pathways of the targets
* Calcium signaling pathway (hsa04020)
* Neuroactive ligand-receptor interaction (hsa04080)

Metabolism
* Enzyme: CYP2C8, CYP2C9, CYP3A4

Class
* Anti-allergic agent
* DG01541  Cysteinyl leukotriene receptor antagonist
* Metabolizing enzyme substrate
* DG02918  CYP2C8 substrate
* DG01642  CYP2C9 substrate
* DG01633  CYP3A/CYP3A4 substrate
* DG02913  CYP3A4 substrate

Products
* MONTELUKAST (A-S Medication Solutions), MONTELUKAST (A-S Medication Solutions), MONTELUKAST (Aphena Pharma Solutions - Tennessee), MONTELUKAST (AvPAK), MONTELUKAST (BluePoint Laboratories), MONTELUKAST (Bryant Ranch Prepack), MONTELUKAST (Macleods Pharmaceuticals Limited), MONTELUKAST (NuCare Pharmaceuticals), MONTELUKAST (NuCare Pharmaceuticals), MONTELUKAST (Preferred Pharmaceuticals), MONTELUKAST (Proficient Rx LP), MONTELUKAST (Quallent Pharmaceuticals Health LLC), MONTELUKAST (REMEDYREPACK), MONTELUKAST (Sandoz), MONTELUKAST (XLCare Pharmaceuticals), MONTELUKAST SODIUM (A-S Medication Solutions), MONTELUKAST SODIUM (A-S Medication Solutions), MONTELUKAST SODIUM (A-S Medication Solutions), MONTELUKAST SODIUM (A-S Medication Solutions), MONTELUKAST SODIUM (Accord Healthcare), MONTELUKAST SODIUM (Ajanta Pharma USA), MONTELUKAST SODIUM (American Health Packaging), MONTELUKAST SODIUM (Amneal Pharmaceuticals LLC), MONTELUKAST SODIUM (Amneal Pharmaceuticals LLC), MONTELUKAST SODIUM (Aurobindo Pharma Limited), MONTELUKAST SODIUM (Aurobindo Pharma Limited), MONTELUKAST SODIUM (AvKARE), MONTELUKAST SODIUM (AvPAK), MONTELUKAST SODIUM (Bryant Ranch Prepack), MONTELUKAST SODIUM (Bryant Ranch Prepack), MONTELUKAST SODIUM (Bryant Ranch Prepack), MONTELUKAST SODIUM (Camber Pharmaceuticals), MONTELUKAST SODIUM (Camber Pharmaceuticals), MONTELUKAST SODIUM (Cardinal Health 107), MONTELUKAST SODIUM (Chartwell RX), MONTELUKAST SODIUM (DIRECT RX), MONTELUKAST SODIUM (Direct_Rx), MONTELUKAST SODIUM (Dr.Reddy's Laboratories Limited), MONTELUKAST SODIUM (Lannett Company), MONTELUKAST SODIUM (Macleods Pharmaceuticals Limited), MONTELUKAST SODIUM (Major Pharmaceuticals), MONTELUKAST SODIUM (NuCare Pharmaceuticals), MONTELUKAST SODIUM (NuCare Pharmaceuticals), MONTELUKAST SODIUM (NuCare Pharmaceuticals), MONTELUKAST SODIUM (PD-Rx Pharmaceuticals), MONTELUKAST SODIUM (PD-Rx Pharmaceuticals), MONTELUKAST SODIUM (PD-Rx Pharmaceuticals), MONTELUKAST SODIUM (Preferred Pharmaceuticals), MONTELUKAST SODIUM (Preferred Pharmaceuticals), MONTELUKAST SODIUM (Preferred Pharmaceuticals), MONTELUKAST SODIUM (Proficient Rx LP), MONTELUKAST SODIUM (Proficient Rx LP), MONTELUKAST SODIUM (Proficient Rx LP), MONTELUKAST SODIUM (Proficient Rx LP), MONTELUKAST SODIUM (Proficient Rx LP), MONTELUKAST SODIUM (Proficient Rx LP), MONTELUKAST SODIUM (Proficient Rx LP), MONTELUKAST SODIUM (Proficient Rx LP), MONTELUKAST SODIUM (Proficient Rx LP), MONTELUKAST SODIUM (Proficient Rx LP), MONTELUKAST SODIUM (Redpharm Drug), MONTELUKAST SODIUM (Rising Pharma Holdings), MONTELUKAST SODIUM (Rising Pharma Holdings), MONTELUKAST SODIUM (Torrent Pharmaceuticals Limited), MONTELUKAST SODIUM (Unichem Pharmaceuticals (USA)), MONTELUKAST SODIUM (Westminster Pharmaceuticals)

Classification
* Anatomical Therapeutic Chemical (ATC) classification > R RESPIRATORY SYSTEM > R03 DRUGS FOR OBSTRUCTIVE AIRWAY DISEASES > R03D OTHER SYSTEMIC DRUGS FOR OBSTRUCTIVE AIRWAY DISEASES > R03DC Leukotriene receptor antagonists > R03DC03 Montelukast
* USP drug classification > Respiratory Tract/Pulmonary Agents > Antileukotrienes > Montelukast
* Therapeutic category of drugs in Japan > 4  Agents affecting cellular function > 44  Allergic agents > 449  Miscellaneous > 4490  Miscellaneous
* Drug groups > Anti-allergic agent > DG01541  Cysteinyl leukotriene receptor antagonist > DG01066  Montelukast
* Drug groups > Metabolizing enzyme substrate > DG02918  CYP2C8 substrate > DG01066  Montelukast
* Drug groups > Metabolizing enzyme substrate > DG01642  CYP2C9 substrate > DG01066  Montelukast
* Drug groups > Metabolizing enzyme substrate > DG01633  CYP3A/CYP3A4 substrate > DG02913  CYP3A4 substrate > DG01066  Montelukast
* Target-based classification of drugs > G Protein-coupled receptors > Rhodopsin family > Cysteinyl leukotriene > CYSLTR1
* Drugs listed in the Japanese Pharmacopoeia > Chemicals
* New drug approvals in Japan [br08318.html] > Drugs with new active ingredients
* Drug metabolizing enzymes and transporters [br08309.html] > Drug metabolizing enzymes

Comment
* Therapeutic category: 4490
* ATC code: R03DC03
* Chemical structure group: DG01066
* Product (DG01066): D00529<JP/US>

Cross-references
* CAS: 151767-02-1
* PubChem: 7847595
* ChEBI: 6993
* LigandBox: D00529
* J-GLOBAL: J647.557D
